SRP68: innate immunity interactions
Curated in InnateDB. Organism: Homo sapiens.

SRP68 interacts with Stat3 (physical association). pull down, epithelial cell, embryonic kidney cell line, PMID 24013128